Pathway figure: Non-Coding RNA Related to MAPK Signaling Pathway in Liver Cancer
Paper: Non-Coding RNA Related to MAPK Signaling Pathway in Liver Cancer. Qiuxia Wang, et al. Int J Mol Sci. 2022 Oct;23(19):11908. PMC9570382, F4
Possible Homo sapiens genes, matched automatically to the figure's text: EGFR, CDK6, CDK4

Caption: Graphic summary of the discussion.
